A lipid-related gene of Mus musculus (LIPID MAPS Proteome Database).

GO function: aldo-keto reductase (NADP) activity (ISA)
GO process: steroid biosynthetic process (ISA)
Domains: Aldo/keto reductase; Aldo/keto reductase subgroup; Aldo/keto reductase, conserved site; NADP-dependent oxidoreductase domain

The entry described above is Akr1c20, aldo-keto reductase family 1, member C20 (Mus musculus).